Regulated entity: ATP11B-CDC50A P4-ATPase complex
Type: complex
Organism: Homo sapiens
Identifier: SIGNOR-C681
Members: TMEM30A, ATP11B

Curated causal relations that act on it:
ATP11B (Phospholipid-transporting ATPase IF) is a component of ATP11B-CDC50A P4-ATPase complex (complex).
  Evidence (PMID 30509129; Homo sapiens): P4-ATPases, a subfamily of the P-type ATPase super-family, are conserved in all eukaryotes (Table 1) (33, 34). P4-ATPases form heteromeric complexes with members of the CDC50 protein family. CDC50 proteins are reminiscent of the β-subunit of oligomeric P2C-ATPases such as Na+/K+ and H+/K+ pumps, another subfamily of the P-type ATPase superfamily (Fig. 1) (18, 35–38). Most human P4-ATPases form heterodimers with CDC50 proteins, which contain 2 transmembrane (TM) segments and a glycosylated exoplasmic domain (Fig. 1) (25, 29, 37, 39–41). Mammalian CDC50A and CDC50B seem to be expressed in many tissues, whereas CDC50C is specifically expressed in spermatocytes and spermatids

TMEM30A (Cell cycle control protein 50A) is a component of ATP11B-CDC50A P4-ATPase complex (complex).
  Evidence (PMID 30509129; Homo sapiens): P4-ATPases, a subfamily of the P-type ATPase super-family, are conserved in all eukaryotes (Table 1) (33, 34). P4-ATPases form heteromeric complexes with members of the CDC50 protein family. CDC50 proteins are reminiscent of the β-subunit of oligomeric P2C-ATPases such as Na+/K+ and H+/K+ pumps, another subfamily of the P-type ATPase superfamily (Fig. 1) (18, 35–38). Most human P4-ATPases form heterodimers with CDC50 proteins, which contain 2 transmembrane (TM) segments and a glycosylated exoplasmic domain (Fig. 1) (25, 29, 37, 39–41). Mammalian CDC50A and CDC50B seem to be expressed in many tissues, whereas CDC50C is specifically expressed in spermatocytes and spermatids